CFMSN and associated drugs
Construction of a TF–miRNA–gene feed-forward loop network predicts biomarkers and potential drugs for myasthenia gravis. Chunrui Bo, et al. Sci Rep. 2021;11:2416. PMC7843995, F5

CFMSN and associated drugs. (A) A sub-network of TF in CFMSN and selected drugs. (B) A sub-network of genes in CFMSN and selected drugs. (C) A sub-network of miRNAs in CFMSN and selected drugs. (D) A global view of CFMSN and selected drugs through TFs, genes and miRNAs in CFMSN. (E) A sub-network of selected drugs targeted with screened TFs, genes and miRNAs. Orange triangle represents miRNA, green round represents TF, blue square represents gene and red “V” represents drug. (F) Part of pathway 07,226: Progesterone, androgen and estrogen receptor agonists/antagonists. Drugs colored in red are from 21 drugs we selected. CFMSN: 3/4/5-node composite FFL motif-specific sub-network; TF: transcription factor.

Automatic matches of the figure's words to Homo sapiens gene names (unchecked): BCL2, IL6, VEGFA, MAPK1, MYC, KRAS, AR
